Organism: Homo sapiens
Location: Cytoplasm
General function: Involved in metabolic process
Specific function: RNA-binding protein that binds to iron-responsive elements (IRES), which are stem-loop structures found in the 5'- UTR of ferritin, and delta aminolevulinic acid synthase mRNAs, and in the 3'-UTR of transferrin receptor mRNA. Binding to the IRE element in ferritin results in the repression of its mRNA translation. Binding of the protein to the transferrin receptor mRNA inhibits the degradation of this otherwise rapidly degraded mRNA
Domains: Aconitase (PF00330), Aconitase_C (PF00694)

Associated metabolites:
Fe2+

Gene Ontology:
Function: binding; metal cluster binding; iron-sulfur cluster binding; 4 iron, 4 sulfur cluster binding
Process: metabolic process

References:
PMID 14702039, PMID 15489334, PMID 18669648, PMID 16572171, PMID 2172968, PMID 19762596, PMID 19762597, PMID 7983023, PMID 7622457, PMID 12629548

Protein: Iron-responsive element-binding protein 2 (gene IREB2, UniProt P48200, HMDBP01819, locus 15q25.1); also called IRE-BP 2, IRP2, Iron regulatory protein 2